RHEA:29031: L-glutamate(in) + 2 Na(+)(in) = L-glutamate(out) + 2 Na(+)(out)

Left side:
- L-glutamate [L-glutamate(1−)] (inside): CHEBI:29985; formula C5H8NO4, charge -1; SMILES [NH3+][C@@H](CCC(=O)[O-])C(=O)[O-]
- 2 x Na(+) [sodium(1+)] (inside): CHEBI:29101; formula Na, charge 1; SMILES [Na+]
Right side:
- L-glutamate [L-glutamate(1−)] (outside): CHEBI:29985; formula C5H8NO4, charge -1; SMILES [NH3+][C@@H](CCC(=O)[O-])C(=O)[O-]
- 2 x Na(+) [sodium(1+)] (outside): CHEBI:29101; formula Na, charge 1; SMILES [Na+]
Reaction SMILES (left to right): [NH3+][C@@H](CCC(=O)[O-])C(=O)[O-].[Na+].[Na+]>>[NH3+][C@@H](CCC(=O)[O-])C(=O)[O-].[Na+].[Na+]
Status: approved, transport across a membrane, chemically balanced.
Gene Ontology function: GO:0015501 glutamate:sodium symporter activity
Cross-references: EcoCyc TRANS-RXN-122; MetaCyc TRANS-RXN-122

Enzymes curated in Swiss-Prot (4 proteins, 4 organisms):
- Escherichia coli (strain K12): gltS, Sodium/glutamate symporter (P0AER8; physiological direction right-to-left; experimental; PMID:8596452)
- Haemophilus influenzae (strain ATCC 51907 / DSM 11121 / KW20 / Rd): gltS, Sodium/glutamate symporter (P45240; by sequence model)
- Shigella flexneri: gltS, Sodium/glutamate symporter (P0AER9; by sequence model)
- Staphylococcus aureus (strain USA300): gltS, Sodium/glutamate symporter (A0A0H2XHV9; by sequence model)

Literature: PMID:8596452
